EC 1.14.20.1: deacetoxycephalosporin-C synthase (BRENDA) (part 5 of 5)

Lin, B.; Fan, K.; Zhao, J.; Ji, J.; Wu, L.; Yang, K.; Tao, Y. Reconstitution of TCA cycle with DAOCS to engineer Escherichia coli into an efficient whole cell catalyst of penicillin G (2015), Proc. Natl. Acad. Sci. USA, 112, 9855-9859 .
Organisms: Streptomyces clavuligerus, Streptomyces clavuligerus ATCC 27064
Protein: cefE (P18548) [Streptomyces clavuligerus, Streptomyces clavuligerus ATCC 27064]
Natural substrates and products: penicillin N + 2-oxoglutarate + O2 -> deacetoxycephalosporin C + succinate + CO2 + H2O [Streptomyces clavuligerus, Streptomyces clavuligerus ATCC 27064]
Substrates and products: penicillin G + 2-oxoglutarate + O2 -> 7-phenylacetylaminocephalosporanate + succinate + CO2 + H2O [Streptomyces clavuligerus, Streptomyces clavuligerus ATCC 27064]
Variants: reconstitution of TCA cycle with enzyme DAOCS to engineer Escherichia coli into an efficient whole cell catalyst of penicillin G, overview. Cumulative effects of different combinations ofDELTAsucA,DELTAaceA,DELTApoxB::acs, and DELTAampC mutations on G- 7-aminodeacetoxycephalosporanic acid (G-7-ADCA) production. Additional engineering steps are taken to reduce the degradation of penicillin G and G-7-ADCA in the bioconversion process. Method optimization and evaluation, effects of deregulation of glyoxylate pathway and increased TCA flux on DAOCS catalyzed reaction, and effects of combining the beneficial mutations on G-7-ADCA production, overview [Streptomyces clavuligerus]
Cloning: gene efeE, cloning in Escherichia coli strain DH5alpha, recombinant expression in Escherichia coli strain K12 (BW25113) [Streptomyces clavuligerus]
Names used: DAOCS [Streptomyces clavuligerus]; deacetoxycephalosporin C synthase [Streptomyces clavuligerus]

Niu, X.; Zhang, J.; Xue, X.; Wang, D.; Wang, L.; Gao, Q. Deacetoxycephalosporin C synthase (expandase) Research progress and application potential (2021), Synth. Syst. Biotechnol., 6, 396-401.
Organisms: Hapsidospora chrysogena, Streptomyces clavuligerus
Protein: CEFEF (P11935) [Hapsidospora chrysogena]; cefE (P18548) [Streptomyces clavuligerus]
Natural substrates and products: penicillin N + 2-oxoglutarate + O2 -> deacetoxycephalosporin C + succinate + CO2 + H2O [Hapsidospora chrysogena, Streptomyces clavuligerus]
Substrates and products: penicillin G + 2-oxoglutarate + O2 -> ? [Hapsidospora chrysogena, Streptomyces clavuligerus]
Cofactors: 2-oxoglutarate (dependent on) [Hapsidospora chrysogena, Streptomyces clavuligerus]; ascorbate [Hapsidospora chrysogena, Streptomyces clavuligerus]; ATP [Hapsidospora chrysogena, Streptomyces clavuligerus]; dithiothreitol [Hapsidospora chrysogena, Streptomyces clavuligerus]; O2 [Hapsidospora chrysogena, Streptomyces clavuligerus]
Metals and ions: Fe2+ (dependent on) [Hapsidospora chrysogena, Streptomyces clavuligerus]
Inhibitors (-): 5,5'-dithiobis(2-nitrobenzoic acid) [Hapsidospora chrysogena, Streptomyces clavuligerus]; Co2+ [Hapsidospora chrysogena, Streptomyces clavuligerus]; Cu2+ [Hapsidospora chrysogena, Streptomyces clavuligerus]; p-hydroxymercurate [Hapsidospora chrysogena, Streptomyces clavuligerus]; Zn2+ [Hapsidospora chrysogena, Streptomyces clavuligerus]
Variants: C100A (the mutant shows wild type activity to penicillin G) [Streptomyces clavuligerus]; C155A (the activities on both penicillin N and penicillin G decreased as compared to the wild type enzyme) [Streptomyces clavuligerus]; C155Y (in this mutant, the catalytic efficiency of penicillin G is significantly improved as compared to the wild type enzyme) [Streptomyces clavuligerus]; C197A (the activities on both penicillin N and penicillin G are decreased as compared to the wild type enzyme) [Streptomyces clavuligerus]; C281Y (the mutant exhibits increased activity to penicillin G) [Streptomyces clavuligerus]; C281Y (in this mutant, the catalytic efficiency of penicillin G is significantly improved as compared to the wild type enzyme) [Streptomyces clavuligerus]; G79E (the mutant exhibits increased activity to penicillin G) [Streptomyces clavuligerus]; G79E (in this mutant, the catalytic efficiency of penicillin G is significantly improved as compared to the wild type enzyme) [Streptomyces clavuligerus]; H244Q (in this mutant, the catalytic efficiency of penicillin G is significantly improved as compared to the wild type enzyme) [Streptomyces clavuligerus]; I305L (the mutant exhibits increased activity to penicillin G) [Streptomyces clavuligerus]; I305M (the mutant exhibits increased activity to penicillin G) [Streptomyces clavuligerus]; I305M (in this mutant, the catalytic efficiency of penicillin G is significantly improved as compared to the wild type enzyme) [Streptomyces clavuligerus]; L277Q (in this mutant, the catalytic efficiency of penicillin G is significantly improved as compared to the wild type enzyme) [Streptomyces clavuligerus]; M188V (in this mutant, the catalytic efficiency of penicillin G is significantly improved as compared to the wild type enzyme) [Streptomyces clavuligerus]; M73T (in this mutant, the catalytic efficiency of penicillin G is significantly improved as compared to the wild type enzyme) [Streptomyces clavuligerus]; N304K (the mutant exhibits increased activity to penicillin G) [Streptomyces clavuligerus]; N304K (the mutant shows a significant increase in enzyme activity of up to 730% as compared to the wild type enzyme) [Streptomyces clavuligerus]; N304L (the mutation significantly enhances the conversion rate of penicillin substrate by 145-400% as compared to the wild type enzyme) [Streptomyces clavuligerus]; N304R (the mutant shows a significant increase in enzyme activity of up to 730% as compared to the wild type enzyme) [Streptomyces clavuligerus]; N305L (the transformation ability of the mutant to penicillin analogue is significantly improved as compared to the wild type enzyme) [Streptomyces clavuligerus]; Q126M (the mutant exhibits increased activity to penicillin G) [Streptomyces clavuligerus]; R306L (the mutation significantly enhances the conversion rate of penicillin substrate by 145-400% as compared to the wild type enzyme) [Streptomyces clavuligerus]; R308I (the transformation ability of the mutant to penicillin analogue is significantly improved (760fold increased conversion of penicillin G as compared to the wild type enzyme)) [Streptomyces clavuligerus]; R308L (the transformation ability of the mutant to penicillin analogue is significantly improved (520fold increased conversion of penicillin G as compared to the wild type enzyme)) [Streptomyces clavuligerus]; R308T (the transformation ability of the mutant to penicillin analogue is significantly improved as compared to the wild type enzyme) [Streptomyces clavuligerus]; R308V (the transformation ability of the mutant to penicillin analogue is significantly improved as compared to the wild type enzyme) [Streptomyces clavuligerus]; S261A (the mutant exhibits increased activity to penicillin G) [Streptomyces clavuligerus]; S261M (the mutant exhibits increased activity to penicillin G) [Streptomyces clavuligerus]; T213V (the mutant exhibits increased activity to penicillin G) [Streptomyces clavuligerus]; T91A (in this mutant, the catalytic efficiency of penicillin G is significantly improved as compared to the wild type enzyme) [Streptomyces clavuligerus]
Variants: V275I (the mutant exhibits increased activity to penicillin G) [Streptomyces clavuligerus]; V275I (in this mutant, the catalytic efficiency of penicillin G is significantly improved as compared to the wild type enzyme) [Streptomyces clavuligerus]; V275I/C281Y/I305M (the relative activity of the triple mutant against penicillin G is increased by 13fold as compared to the wild type enzyme) [Streptomyces clavuligerus]; Y184A (the mutant exhibits increased activity to penicillin G) [Streptomyces clavuligerus]; Y184H (in this mutant, the catalytic efficiency of penicillin G is significantly improved as compared to the wild type enzyme) [Streptomyces clavuligerus]
Names used: DAOCS [Hapsidospora chrysogena, Streptomyces clavuligerus]; deacetoxycephalosporin C synthase [Hapsidospora chrysogena, Streptomyces clavuligerus]; expandase [Hapsidospora chrysogena, Streptomyces clavuligerus]